Transcription factor Sp1 (SP1, UniProt P08047)

Organism: Homo sapiens

Regulation
Mitogen-activated protein kinase 8 activates (+) Transcription factor Sp1
ERK1, ERK2 activates (+) Transcription factor Sp1
Transcription factor Sp1 activates (+) Transcription factor AP-1

Function
Transcription factor that can activate or repress transcription in response to physiological and pathological stimuli. Binds with high affinity to GC-rich motifs and regulates the expression of a large number of genes involved in a variety of processes such as cell growth, apoptosis, differentiation and immune responses. Highly regulated by post-translational modifications (phosphorylations, sumoylation, proteolytic cleavage, glycosylation and acetylation). Binds also the PDGFR- alpha G-box promoter. May have a role in modulating the cellular response to DNA damage. Implicated in chromatin remodeling. Plays a role in the recruitment of SMARCA4/BRG1 on the c-FOS promoter. Plays an essential role in the regulation of FE65 gene expression